Xiap (MGI:MGI:107572)
Organism: Mus musculus
Type: Gene Ontology causal activity model

Annotated activities:
- Xiap acts causally upstream of or within negative regulation of apoptotic process [direct assay: PMID 12153481]
- Xiap acts causally upstream of or within obsolete negative regulation of cysteine-type endopeptidase activity [direct assay, mutant phenotype: PMID 12153481, PMID 14623868]
- Xiap acts causally upstream of or within neuron apoptotic process [mutant phenotype: PMID 14623868]
Other statements:
- Xiap (located in cytoplasm) [direct assay: PMID 15737931]